Organism: Homo sapiens
Source: CollecTRI2
Regulator class: candidate transcription cofactor
Content: signed links from curated resources and from text mining of abstracts (ExTRI2); counts in brackets are statements of an increase or a decrease

Activated targets (4):
- ALX1 (ALX homeobox 1): ExTRI2; PMID 20589882
- DLX5 (distal-less homeobox 5): ExTRI2; PMID 22154806, 20589882
- EYA1 (EYA transcriptional coactivator and phosphatase 1): ExTRI2; PMID 20589882
- SIX1 (SIX homeobox 1): ExTRI2; PMID 20589882

Regulator: CECR2 (CECR2 histone acetyl-lysine reader)
